Complex: Replication restart primosome complex, priAB variant
Organism: Escherichia coli K-12
Complex Portal accession: CPX-5910

Required for the restart of replication at sites of premature termination of DNA replication which leaves collapsed/abandoned replication forks that would otherwise create double-strand DNA breaks (DSBs) on the next round of replication. Serves to reload the replicative helicase dnaB on sites far removed from the origin of replication in a DNA structure-dependent manner.The PriA-PriB variant appears to be the dominant restart mechanism in E.coli, with priA binding single-stranded, double-stranded and forked DNA with high affinity. PriB appears to be important for restart following DNA recombination. On binding, priA undergoes a conformational change, exposing the priB binding site. The priA:priB:DNA ternary interaction stabilizes priA on the DNA and enhances its helicase activity, facilitating unwinding of the nascent lagging strand if one is present. dnaT is recruited to the priA:priB:DNA ternary complex which leads to release of ssDNA by priB. The dnaB-dnaC complex (CPX-1934) is recruited to the primosome, possibly through direct contacts with dnaT and the dnaB is loaded from dnaB-dnaC onto ssDNA on the lagging strand template. Recruitment of dnaG allows RNA primer synthesis from which the polymerase III holoenzyme can synthesize a nascent lagging strand.

Properties: priB binds the priA helicase domain via a shallow pocket at the priB dimer interface near the L23 loops and contacting ssDNA along the L45 loops of priB’s OB folds. dnaT binds priB through contacts in a shallow pocket at the priB dimer interface near the L23 loops and through contacts with residues bound by ssDNA.

Gene Ontology: ATPase activity (GO:0016887); DNA binding (GO:0003677); DNA helicase activity (GO:0003678); primosome complex (GO:1990077); replication fork processing (GO:0031297); ATP binding (GO:0005524); DNA replication, synthesis of RNA primer (GO:0006269); DNA replication (GO:0006260)

Components:
1. priB (Replication restart protein PriB, UniProt P07013)
2. dnaT (Replication restart protein DnaT, UniProt P0A8J2)
3. dnaG (DNA primase, UniProt P0ABS5), 3 copies
4. dnaB (Replicative DNA helicase DnaB, UniProt P0ACB0), 6 copies
5. dnaC (Replicative helicase loader DnaC, UniProt P0AEF0), 6 copies
6. priA (Replication restart protein PriA, UniProt P17888)

EC: 3.6.4.12
Rhea reactions: RHEA:13065
Evidence: biological system reconstruction evidence based on inference from background scientific knowledge used in manual assertion (ECO:0005547)
References: PMID 29202195, PMID 28320884